SigA regulon (part 2 of 2)
Bacillus subtilis 168, DBTBS 4.1

RNA polymerase major Sigma-43 factor (Sigma A). Essential gene.

Regulator gene: RNA polymerase major sigma-43 factor (sigma-A)
Consensus sequence: TTGACA(-35)-N14-tgnTATAAT(-10)
Positions: relative to the transcription start

Operon rapE-phrE
  - phrE, regulator peptide of the activity of phosphatase RapE; skin element: site TCTGGAAGAGCTGGCATTGTTAGGAGGCAACCTTTTCGATTATAATGGAAAAATAGAGGAT at -50:+10, McQuade RS, et al. (2001): PE RG
Operon rapI-phrI
  - phrI, ICEBs1 mobile element: secreted regulator of the activity of phosphatase RapI: site AAGAATGCATTTTCATATCTGGCTTCGAGAAAAATGTTTGCTGATGTTGAAAATTTTTCGATTGAAGTCG at -56:+14, McQuade RS, et al. (2001): PE RG
- pmi: site TCGAGGAAAAGGCTGAAACAAAGCTTCTTTTCGACGTGATATAATAGATAGGAAGCGTTT at -50:+10, Margot P, et al. (1994): PE SDS-PAGE
- ppiB, peptidyl-prolyl isomerase: site AGCCGCGACAAGGAGAGACAGGCTATAACCTATACATAATCTCCTTTGAAAATTAAAATAAAGA at -47:+17, Herrler M, et al. (1994): PE
Operon pssA-ybfM-psd
  - pssA, phosphatidylserine synthase: site GCGTCTTGTCCTTTTTATGCGGGGGGATAAAATAGTAAGGAACATG, Cao M & Helmann JD (2004): ROMA RG; site CATTTTTCAAAAGGTAACAAATGTTGTATAATAATAGAATTTGAA, Cao M & Helmann JD (2004): ROMA RG
Operon pst
  - pstS, phosphate ABC transporter (phosphate binding lipoprotein): site TTCGGTTCAAACCCTTTTTACATAGAACCTTTACTCTATACGTGTAGGAC at -43:+7, Qi Y, at al. (1997): PE RG
- pta, phosphotransacetylase: site CTGTTTGAATTTGATTGGAAGAAGAGTATGCTAGTAAAAGAAA at -38:+5, Shin BS, et al. (1999): PE
Operon ptsGHI
  - ptsG, phosphotransferase system (PTS) glucose-specific enzyme IICBA component: site TGCTTGTCAGATGACAAGTACGGTTGTATGATATAATATTGTGAAG at -37:+9, Stulke J, et al. (1997): RG NB PE
  - ptsH, histidine-containing phosphocarrier protein of the phosphotransferase system (PTS) (HPr protein): site TGTTGTTATTGAAAAATGAATATCCGCTATGCTACAATACAGCTTGGAAATT at -45:+7, Stulke J, et al. (1997): RG NB PE
Operon pucABCDE
  - pucA, xanthine dehydrogenase molybdopterin recruitment factor: site CTTCGTTTGACTCTTTTTACAAATCCTCTTTCTATGTGTTTCATTTT at -40:+7, Beier L, et al. (2002): PE HM
Operon yurHG
  - yurH: site CTGTCAATGAACTATCATGTTGCTCCTTCTATAATGAAGTCACCATA at -41:+6, Beier L, et al. (2002): PE HM
  - yurG
- pucH, allantoinase: site TTGCTGATGTAATACGATCATAGTAGCAGTAAACTGTTGAAAAT at -39:+5, Beier L, et al. (2002): PE HM
- ywoE: site ATAGCCAGTGTTATTGTCTGACTCTTCAGTTATATTAAGTGACATCTAA at -43:+6, Beier L, et al. (2002): PE HM
Operon pucRJKLM
  - pucJ, uric acid permease: site ATCCAATGACACCCCTCGACCGGAACGATATTATGTTACTAAAGTT at -40:+6, Beier L, et al. (2002): PE HM
- purA, adenylosuccinate synthetase: site CGGATTTACAATTGACTTTCTGTTTCTTCACTGATAAACTTGATTTGTTTGAATAGAATCGTTT at -46:+18, Mantsala P, et al. (1992): PE
Operon purEKBCSQLFMNHD
  - purE, N5-carboxyaminoimidazole ribonucleotide mutase: site TCGATAATATCGTTGACATTATCCATGTCCGTTGTTAAGATAAACATGAAATCAAAACACGACCT at -45:+20, Ebbole DJ & Zalkin H (1987): S1 PE
- purT, phosphoribosylglycinamide formyltransferase 2: site AAAAATTTATTTTTCAAATATTTCAGTTATAATGGTTTGGAA at -39:+3, Saxild HH, et al. (1995): PE
Operon pyrRPBCAAABKDFE
  - pyrR, transcriptional attenuator and uracil phosphoribosyltransferase activity: site ACGGTTGACAGAGGGTTTCTTTTCTGAAATAATAAACGAAGCTG at -40:+4, Quinn CL, et al. (1991): NB PE
  - pyrP, uracil permease
  - pyrB, aspartate carbamoyltransferase
  - pyrC, dihydroorotase
  - pyrAA, pyrimidine-specific carbamoyl-phosphate synthetase (small subunit, glutaminase subunit)
  - pyrAB, pyrimidine-specific carbamoyl-phosphate synthetase (large subunit)
  - pyrK, dihydroorotate dehydrogenase (electron transfer subunit)
  - pyrD, dihydroorotate dehydrogenase (catalytic subunit)
  - pyrF, orotidine 5'-phosphate decarboxylase
  - pyrE, orotate phosphoribosyltransferase
Operon qcrABC
  - qcrA, menaquinol:cytochrome c oxidoreductase (iron-sulfur subunit): site TATATTGACCTTGCTGAGAGATTCATATATTATGAGGGTGTCTAG at -39:+6, Yu J, et al. (1995): PE HM
  - qcrB, menaquinol:cytochrome c oxidoreductase (cytochrome b subunit)
  - qcrC, menaquinol:cytochrome c oxidoreductase (cytochrome cc subunit)
Operon rapA-phrA
  - rapA, response regulator aspartate phosphatase: site TGCGGTTATTTTGCGTTCTTCTTTTTCTTGTAAATATGATAAAATATGACATATCTCGGGTAATTCAAA at -50:+19, Mueller JP, et al. (1992): PE; Jarmer H, et al. (2001): PE SDM HM
  - phrA, secreted inhibitor of the activity of phosphatase RapA (quorum sensing)
- rapB, response regulator aspartate phosphatase: site TTGTAAGAAAATTTAATTCCAAAGCCATACATTATGATAAAATATAACCAATTA, Jarmer H, et al. (2001): SDM HM
Operon rapC-phrC
  - rapC, response regulator aspartate phosphatase: site GGGTTGGGACGGCCTATAAACATGATAAAATATGACATAA at -36:+4, Lazazzera BA, et al. (1999): PE
- rapD, response regulator aspartate phosphatase: site CTGTCAATGAGAGCCGTCAAAAGTTATGATATGATAATTATAGATTT at -41:+6, Huang X & Helmann JD (1998): PE RO RG; Jarmer H, et al. (2001): HM
Operon rapG-phrG
  - rapG, response regulator aspartate phosphatase: site TTTTACATAAAATAGAAAGAGGTGTTACTATCAGAATAA at -34:+5, Hayashi K, et al. (2006): PE
  - phrG, secreted regulator of the activity of phosphatase RapG
Operon rapH-phrH
  - rapH, response regulator aspartate phosphatase: site CTTCCTTCTATATTGTTTTCAAAATTTGGGATTGATAGAATATGAC at -42:+4, Hayashi K, et al. (2006): PE
Operon rbsRKDACB
  - rbsR, ribose operon repressor (LacI family, D-ribose): site TTTGATATTTTTATTGCTAACTTCGGATTGTTCATGATAATCTATCTATGTAAACGGTTACATAAAC at -49:+18, O'Reilly M, et al. (1994): PE
- recA, multifunctional SOS repair factor: site TTCGCTTTTTTCTTGGCAAATCCCTTCAAACAGGGTATAGTATATGTAGTGGTAACATAAAGGAG at -45:+20, Cheo DL, et al. (1993): S1
Operon resABCDE
  - resA, extracytoplasmic thioredoxin involved in cytochrome c maturation (lipoprotein): site CTTCAAAAAGTAAGAAATGTGAAATGAACGTGCAATGATATAATTGAATGGATCT at -51:+4, Sun G, et al. (1996): PE
  - resD, two-component response regulator (ResD / ResE): site ACACAGTTCTCAAACTTTCTCACGATTTGATAAAATGAAAGTAACAGA at -43:+5, Sun G, et al. (1996): PE
- rpmH, ribosomal protein L34: site ACTAGTGAAGTTGACAATGAATAGGTAACGCAAATATAATAAGTAAGACTGTCTTTAACAGCTATTCCTCGA at -49:+23, Ogasawara N, et al. (1985): S1; site AAATAAGGTTTCGAAAGTTGAAAAGGTATGGTATCCTATTATGGTTGCAAG at -41:+10, Ogasawara N, et al. (1985): S1
- rocR, transcriptional regulator (NtrC/NifA family): site AAAATTCTTTTGCATATCCTCTCCGTTTTTTTATAAAATAGAAGCAATA at -45:+4, Gardan R, et al. (1995): PE
- rpoB, RNA polymerase (beta subunit): site AAAGTTTGACTCGGTATTTTAACTATGTTAATATTGTAAAATGCC at -41:+4, Boor KJ, et al. (1995): PE SDM
Operon ywjF-acdA-rpoE
  - rpoE, RNA polymerase (delta subunit) and transcriptional repressor: site ATTAACGCTGTTAAGGGTAGCATATTCTGTTTTATTTTGTTTATAATGAGAGGTATGGTTTGTA at -52:+12, Lopez de Saro FJ, et al. (1999): PE
  - ywjF: site TATTGACTGAACACTCATTCATTATTTATCATAAAGATAATCT at -37:+6, Matsuoka H, et al. (2006): PE NB
- rpsD, ribosomal protein S4 (BS4): site TGGAGGAATGGTTGACTTCAAAACAAATAAATTATATAATGACCTTTGTGTGAAATATTGCAGC at -47:+17, Grundy FJ, et al. (1990): PE
Operon rrnA-16S-trnA-Ile-trnA-Ala-rrnA-23S-rrnA-5S
  - rrnA-16S, ribosomal RNA-16S: site ATATTATGTATTGACTTAGACAACTGAAGGTGTTATTCTAATATACGTCGCTGATGACGAACAGCTT at -46:+21, Ogasawara N, et al. (1983): S1; site TAAAAAGTTGTTGACAGTAGCGGCGGTAAATGTTATGATAATAAAGTCGCTTAAACGAG at -45:+14, Ogasawara N, et al. (1983): S1
Operon trnB
  - rrnB-16S, ribosomal RNA-16S: site TTTAAAAAACTATTGCAATAAATAAATACAGGTGTTATATTATTAAACGTCGCTGATGCACAGCG at -48:+17, Stewart GC, et al. (1983): S1; Estrem ST, et al. (1999): ND; site AAAAAAGTTGTTGACAAAAAAGAAGCTGAATGTTATATTAGTAAAGCTGCTTCATTGAGAAGT at -43:+20, Stewart GC, et al. (1983): S1
Operon rrnD
  - rrnD-16S, ribosomal RNA-16S: site AAAAAGGTGTTGACTCTGATTCTTGACCGTGTTATATTATTAAACGTCGCTGATGCGCTTCTG, Jarvis ED, et al. (1990): HM; site AAAAAAACATTTGACAAAAGAAAGTCAAAATGTTATATTAATAAAGTCGCTTCAACAAGAAGT, Jarvis ED, et al. (1990): HM
  - trnD-Asn: site AACACTTGATTTTCTCAAGAATACATAGTATAATGTTAAATGTCACTGAAA at -39:+12, Vold BS, et al. (1988): S1
  - trnD-Leu2: site TTTTTTGAAATACGTTGACACTTTATGAGATCCATGATATATTTATATTCGTCGGTTAGA at -47:+13, Vold BS, et al. (1988): S1
Operon rrnO-16S-trnO-Ile-trnO-Ala-rrnO-23S-rrnO-5S
  - rrnO-16S, ribosomal RNA-16S: site TGTCATAACCCTTTACAGTCATAAAAATTATGGTATAATCATTTCTGTTGTCTTTTTAAAGAC at -46:+17, Ogasawara N, et al. (1983): S1; site CAAAAAAGTATTGACCTAGTTAACTAAAAATGTTACTATTAAGTAGTCGCTTTGAGAGAAGCA at -45:+18, Ogasawara N, et al. (1983): S1
Operon rsbRSTUVW-sigB-rsbX
  - rsbR: site AGAGCAACTTTTTTTGTTTTCAAAAAACATAAACGATATAATAGTGAAATAACGAAAAAATATGTT at -45:+21, Wise AA, et al. (1995): PE
Operon sacB-yveBA
  - sacB, levansucrase; levanase (moonlighting): site ATAGACCAGTTGCAATCCAAACGAGAGTCTAATAGAATGAGGTCGAAAAGTAAAT at -44:+11, Shimotsu H & Henner DJ (1986): S1; Steinmetz M & Aymerich S (1986): DP, levansucrase activity; Tsukahara K, et al. (2008): PE (data not shown)
  - yveB
  - yveA
Operon sacPA-ywdA
  - sacP, phosphotransferase system (PTS) sucrose-specific enzyme IIBC component: site AAAAATAGTTGACGAAAACGCTATCATGATTTATGATGAAAGCGTATTCTT at -38:+13, Arnaud M, et al. (1996): RO
  - sacA, sucrose-6-phosphate hydrolase
  - ywdA, hypothetical protein
Operon sacXY
  - sacX, negative regulator of SacY: site CTTTTCATACTATTGCTATACAGCCATGAACAGCATAAAATGAACGTTATTACAGTTATCACCACATA at -48:+20, Crutz AM & Steinmetz M (1992): PE
  - sacY, transcriptional antiterminator
Operon sboAX-albABCDEFG
  - sboA, subtilosin A: site AATATATGTATTGAATTAGTAATTTGATAGTTTTAAGATAAAAGTACAAC at -45:+5, Zheng G, et al. (2000): PE
Operon yaaJ-scr
  - scr, miscRNA: site GTACGGTTGCAATTTTTAGGGGAAACAGATATACTTAAGTGTGCATCGTAATA at -42:+11, Struck JC, et al. (1989): S1
  - yaaJ: site CAATCGACAGTCTCCTTTCCGTTTCAGTTATAGTTAATATGTAG, Struck JC, et al. (1990): RG HM
- sda, check point factor coupling initiation of sporulation and replication initiation: site AGAACGATTGTTCTTATATGCATTTCATGGTAGATTAAAGATAACTT at -42:+5, Burkholder WF, et al. (2001): PE RG
Operon sdhCAB
  - sdhC, succinate dehydrogenase (cytochrome b558 subunit): site CGCGTTTTCTTGACGCCCTTTTGAGGGAGGAGTAAAATGAAATTGTCAATAAATCTTAATAA at -44:+18, Melin L, et al. (1989): PE
  - sdhA, succinate dehydrogenase (flavoprotein subunit)
  - sdhB, succinate dehydrogenase (iron-sulfur protein)
Operon sdpRI
  - yvbA: site GGGTTGTTTTTAAAAAAATTCAAGTTATAATGAAAATAATACATT at -37:+8, Ellermeier CD, et al. (2006): PE
  - yvaZ
Operon secA-prfB
  - secA, translocase binding subunit (ATPase): site CAAATTCTTTGGAAATAACAAAAGGTATGATATGATAATGAGAGGTATACATG at -42:+11, Herbort M, et al. (1999): PE RG, Western blotting
  - prfB, peptide chain release factor 2
- sigH, RNA polymerase sigma-30 factor (sigma(H)): site TAGATTAAGTTGACGCTTTTTTGCCCAATACTGTATAATATTTCTATCTACGTGCGCCGGGGG at -45:+18, Weir J, et al. (1991): PE
Operon sigM-yhdLK
  - sigM, RNA polymerase ECF (extracytoplasmic function)-type sigma factor (sigma(M)): site CTCCGCACTATCTTTTGCGGCCATTTTTGGGTACTATATAGTAATGG at -43:+4, Horsburgh MJ & Moir A (1999): PE NB RG
  - yhdL
  - yhdK
Operon sigX-rsiX
  - sigX, RNA polymerase ECF(extracytoplasmic function)-type sigma factor sigma(X): site TTCCCTTCCAAATTCCAGTTACTCGTAATATAGTTGTAATGTAA at -40:+4, Huang X, et al. (1997): RO PE RG; Huang X & Helmann JD (1998): PE
  - rsiX, negative regulator of sigma(X) activity
Operon sinIR
  - sinI, antagonist of SinR: site ACCATTCGACATCATTCTCGTTTTTTTTGAGAAAATACGATTATAATAAAGGTATATTGG at -53:+7, Gaur NK, et al. (1988): PE HM; Shafikhani SH, et al. (2002): PE; site TGGCAAATGACTTCCAGAGACTAATGAAGCATACAATAAGTCATGG at -41:+5, Gaur NK, et al. (1988): PE HM
  - sinR, master regulator of biofilm formation: site AGCCAGAAGTCATACCGTAAATCCTTTCTGAATGTGCTATAATATCACAAGGAAGGTGAT at -49:+11, Gaur NK, et al. (1988): PE HM; Shafikhani SH, et al. (2002): PE
- spo0A, response regulator, phosphorylated in response to complex YlbF/YmcA/YaaT: site CCCTCTTCACTTCTCAGAATACATACGGTAAAATATACAAAAGAAGATTTTTCGACAA at -43:+15, Chibazakura T, et al. (1991): S1; Eymann C, et al. (2001): NB; site TTGATCCCTCTTCACTTCTCAGAATACATACGGTAAAATATACAAAAGAAGATT at -42:+12, Predich M, et al. (1992): PE; Eymann C, et al. (2001): NB
Operon spo0B-obg
  - spo0B, sporulation initiation phosphotransferase: site GGAAAAACAATTGTTTTTCTAACAAAGCCTTCTCTGTTATAATTCATAATACACACTTATACAGACT at -50:+17, Trach K, et al. (1989): S1
  - obg
- spo0E, negative regulatory phosphatase acting on Spo0A-P (sporulation): site AATGAAAATATGTTTACAAATAAAGTATAATCTGTAATAATGCACAATAACCCAATCAAACTTGT at -49:+16, Perego M, et al. (1991): PE
- spo0F, two-component response regulator of sporulation initiation: site GAAAATGCTCAGAAAATGTCGTAAAGTAGACTATTATAATTAAAGGAAATAGGAAAATCAAACA at -44:+20, Trach K, et al. (1988): S1; Lewandoski M, et al. (1986): S1
- spoIIE, SpoIIAA-phosphate serine phosphatase: site TTACCTTCTTTTGACAAAATCCTATCTGTGCTTTCGCTATAATGACAGGCAACGAATATAACAGGTG at -51:+16, York K, et al. (1992): PE; Guzman P, et al. (1988): S1 DP RG
Operon spoIIGA-sigE-sigG
  - spoIIGA, protease processing pro-sigma-E: site TCAACATTAATTGACAGACTTTCCCACAGAGCTTGCTTTATACTTATGAAGCAAGAAGGGGAACAGCG at -49:+19, Kenney TJ, et al. (1989): PE
- spoIIIE, spore DNA directional translocase (motor ATPase): site CCAACCCTTTTTTAAGGGCAAAATATGCTATAATAGGGGAATCC at -41:+3, Foulger D & Errington J (1989): PE RG
Operon srfAA-srfAB-comS-srfAC-srfAD
  - srfAA, surfactin synthetase: site CCATTTTTCGGTGATAAAAACATTTTTTTCATTTAAACTGAACGGTAGAAAGATAAAAAATAT at -46:+17, Nakano MM, et al. (1991): PE
Operon tagAB
  - tagA, N-acetylmannosamine (ManNAc) C4 hydroxyl of a membrane-anchored N-acetylglucosaminyl diphospholipid (GlcNAc-pp-undecaprenyl, lipid I) glycosyltransferase: site TAATGTTAATCCTTTGTTGAAGATTTATGTTAAAATATAAGGTAGCT at -42:+5, Mauel C, et al. (1995): PE
Operon tagDEF
  - tagD, glycerol-3-phosphate cytidylyltransferase: site AGTACTTAACCTTTTTTAGGCGGTATGCTATAATTAATGATCAGTG at -40:+6, Mauel C, et al. (1995): PE
Operon tetLB
  - tetL, tetracycline resistance leader peptide: site AAAGTAAAAGTTTAATCCTTAGTCTATATATAATAAGATCATATCAATCAAATGTAGGGGGAG at -45:+18, Sakaguchi R, et al. (1988): S1
  - tetB, multifunctional tetracycline-metal/H+ antiporter and Na+(K+)/H+ antiporter
- thrS, threonyl-tRNA synthetase: site GCGATCGTGTTGATTTTTTGGATTGAACAATTTATAATACATAGGAGATTAAGAAAGACACA at -42:+20, Gendron N, et al. (1994): PE RO
Operon thrZ-ywhA
  - thrZ, threonyl-tRNA synthetase: site CTGATTGCGCTTTGTGGGAATATATAGTAAGATATAAA, Putzer H, et al. (1992): NB DP, Western blot
  - ywhA, putative transcriptional regulator (MarR family)
Operon trePAR
  - treP, phosphotransferase system (PTS) trehalose-specific enzyme IIBC component: site GTGTTGACTACCTGTATATACAGGAATACAATATGATTATAA at -38:+4, Schock F & Dahl MK (1996): PE
Operon trpEDCFBA-hisC-tyrA-aroE
  - trpE, anthranilate synthase: site CCGATTTATCATTGACAAAAAATACTGAATTGTAATACGATAAGAACAGCTTAGA at -47:+8, Shimotsu H & Henner DJ (1984): S1 DP RG; Shimotsu H, et al. (1986): S1
  - trpD, anthranilate phosphoribosyltransferase
  - trpC, pseudo
  - trpF, phosphoribosylanthranilate isomerase
  - trpB, tryptophan synthase (beta subunit)
  - trpA, tryptophan synthase (alpha subunit)
  - hisC, histidinol-phosphate aminotransferase; tyrosine/phenylalanine aminotransferase (promiscuous)
  - tyrA, prephenate dehydrogenase
  - aroE, shikimate 5-dehydrogenase
- trxA, thioredoxin: site AAAATAGCGTGAACGAATGGGAGATGCTATACTAAAAATCATCATTTCACATTGGAG at -37:+20, Scharf C, et al. (1998): PE, 2D-gel
- tyrS, tyrosyl-tRNA synthetase: site AGGCGGCGTTGACACAGGATTTTATTTATGTTAAAAATGATATAGCTTCATATGAAAAGGT at -43:+18, Henkin TM, et al. (1992): PE
Operon ureABC
  - ureA, urease (gamma subunit): site TTCTTTGAATTAATAGGCCTCTTCTATATAATGATGACATAAGTTG at -38:+8, Wray LV Jr, et al. (1997): PE RG
Operon valS-folC
  - valS, valyl-tRNA synthetase: site AGATGATTGACGAATCAAAAACACTTTTACTATAATAAAGAACATAAATAA at -43:+8, Luo D, et al. (1997): PE NB
  - folC, folyl-polyglutamate synthase
- veg, hypothetical protein: site AAATTTTATTTGACAAAAATGGGCTCGTGTTGTACAATAAATGTAGTGAGGTGGATGCAATG at -44:+18, Whipple FW, et al. (1992): RO FT; Le Grice SF & Sonenshein AL (1982): FT NB; Moran CP Jr, et al. (1982): RO, in-vitro transcription; Fukushima T, et al. (2003): PE NB RG
Operon wapA-yxxG
  - wapA, cell wall-associated tRNA nuclease precursor; intercellular growth inhibitor: site AAATATTGTAATGATATTTCAGTCTAGTTAAGATTATTGAGTAA at -40:+4, Dartois V, et al. (1998): PE RG
Operon xpt-pbuX
  - xpt, xanthine phosphoribosyltransferase: site CAGCCTATGCAAGAGATTAGAATCTTGATATAATTTATTACAATA at -40:+5, Christiansen LC, et al. (1997): PE HM
  - pbuX, xanthine permease
- xsa: site GTCGTTGACATGTACGAACATATATAATATGGTTACTTTAAAAGCGC at -38:+9, Raposo MP, et al. (2004): RG PE
Operon xylAB
  - xylA, xylose isomerase: site CTAAAAAAAATATTGAAAATACTGACGAGGTTATATAAGATGAAAATAAGTTAGTTTGTTTA at -44:+18, Hastrup S (1988): Genetics and biotechnology of Bacilli, vol.2 p.79-83: S1; Gartner D, et al. (1988): S1
- xynA, secreted endo-1,4-beta-xylanase: site ATTACAAATACTTTTAATATTTGCTCATGAATTCGTGGTATTATACTGAAGGGGACGATC at -49:+11, Allmansberger R (1996): PE NB
Operon xynPB
  - xynP, H+-xyloside symporter: site CTGAAAAAGATGTTGAAAAAGTCGAAAGGATTTTATAATATTAAGTCAAGTTAGTTTG at -47:+11, Hastrup S (1988): Genetics and biotechnology of Bacilli, vol.2 p.79-83: S1; Galinier A, et al. (1999): PE DP
  - xynB, xylan beta-1,4-xylosidase
Operon yaaA-recF-yaaB-gyrB
  - yaaA: site CCCTTTCCCTAATTCGTTTTTTTTTAGTACAATTAGATATTAGTGATATTTG at -41:+11, Ogasawara N, et al. (1985): S1
  - yaaB: site TCAAATGACAAAGAACTTATACGGTGGGACAAAGACTATGCTAAAATAGAGGGAAGAGTGATGAAGCAAA at -51:+19, Ogasawara N, et al. (1985): S1
Operon skf
  - ybcO: site AATTTTTAGGATAATATACAAAATCCCCCTTACTTCGACAATTGCAATCTGGTATTATCGTATCGCAT at -64:+4, Chen G, et al. (2006): PE
- yccC: site GATCTTTTGACTGAATAGATAAAATGTACAATGATTAATCATCATA at -40:+6, Fisher SH & Wray LV Jr (2002): PE
Operon ycdHI-yceA
  - ycdH: site ATTTATTCTTGCAAAACGTAATGACTTCGGTTTATTATGATATAGGATTACAAAATCGTTATCATTTTGATTTAAAG at -43:+34, Gaballa A, et al. (2002): PE
  - ycdI
  - yceA
Operon yceCDEFGH
  - yceC, putative stress adaptation protein (tellurite resistance): site TCGTCAATTATTCTTAACTTTTACGAAACTTTGATATAATAACAAAC at -45:+2, Cao M, et al. (2002): PE
Operon yciABC
  - yciA: site TTTCTCTTGATTTTCAACAGTGAACCGATCAAAATAAATAGTAATTATTACGATTTGTTAGTGAG at -40:+25, Gaballa A, et al. (2002): PE
  - yciC: site TGAATTGAAAACCGTTGACAAAAAGGAAAAAAGACCATACAATTTAAATCGTAACAATTACGTTTTATGATAAATG at -50:+20, Gaballa A, et al. (2002): PE; Gabriel, S.E., et al. (2008): PE
Operon rtpA-ycbK
  - yczA: site AGAATTGACTTCGTTTCATGAACCGAGTATTATAAACTCTACAAA at -40:+5, Sarsero JP, et al. (2000): PE
  - ycbK, putative tryptophan or indole exporter
- ydfK, putative integral inner membrane protein: site TCCCTTGACTCTCTACTAACTAGAGGGTTTATTTTTTATGCAGGA at -41:+4, Baranova NN, et al. (1999): RO
Operon yfkJIH
  - yfkJ, protein-tyrosine-phosphatase: site GACATCAGTTGAAAAGAAAATGAACATCCTACTAAGATATTCATGAAGGTTT at -44:+8, Price CW, et al. (2001): RACE-PCR
  - yfkI, hypothetical protein
  - yfkH
Operon yfmPO
  - yfmP: site TTAACGTTTACGTTAAGGTTCAAAAGGTGTATAATGGTAACAGAAA at -41:+5, Gaballa A, et al. (2002): PE
  - yfmO
- yhaG: site AAAGTCTGGCTATGCAAACCGTCCGTTTGGTATACTGTTTGCATAACACATTCTGTAAAGC at -42:+19, Sarsero JP, et al. (2000): PE
- yhfL: site GCTCTTGAGTGTTTTTTTCTGTTTCTCTATAATGGAGAAGAAAGCTTGGCTTCAATAATGAATGACTATTCATTCACTTAAG at -38:+44, Matsuoka H, et al. (2006): PE NB
Operon yjcIJ
  - yjcI: site AAGTGTTGAAATAAACTGTGAATTGCGCTAATATAAAACAATCAGAA at -40:+7, Auger S, et al. (2002): PE
  - yjcJ
Operon uxaC-yjmBCD-uxuA-yjmF-exuTR-uxaBA
  - uxaC, galacturonate isomerase: site GAGATTGATCCCAAAGGAATATAAAGGTAAAATAAAAACAAATCAAAA at -39:+9, Mekjian KR, et al. (1999): PE SDM RG
- yklA: site TTTATACGCGAAAAATTGACATTTCAAATTTAATTGTGTACAATTTAATTGTATAA at -50:+6, Volker U, et al. (1998): PE HM
Operon ykzB-ykoL
  - ykoL, hypothetical protein: site ATTCATACCACGTTCATTTAAAAAGAGTATCTTTTGTATAGGAT at -39:+5, Robichon D, et al. (2000): NB PE
Operon ykuFG
  - ykuF: site TGTGCTGACAGAGGCAGGGATATAATGATAGAATATTATTGAATGAATAATCATTCACAATTG at -36:+27, Matsuoka H, et al. (2006): PE NB
  - ykuG, putative cell wall-binding protein
Operon ykuNOP
  - ykuN: site ATTTATCTGTTGACAATGAAAATCATTATCATTTAAAGTGATACATATG at -44:+5, Baichoo N, et al. (2002): HM PE
  - ykuO, hypothetical protein
  - ykuP
- ykvW: site ATAATTGAAATTCTCTTCGTGCGTGCTATAATAAAGGAAGACAT at -38:+6, Gaballa A & Helmann JD (2002): PE HB
Operon ylaABCD
  - ylaC: site TTTATTGGCCATTTGGATGACGGTGTGGTTTTATTTTTAATGAAGCATAGG at -41:+10, Matsumoto T, et al. (2005): NB PE RACE-PCR
  - ylaD
Operon ylxM-ffh
  - ylxM, component of the signal recognition particle (SRP) protein-targeting pathway: site GATAAAAACTTGACAGTGTCATTAAAACCGTGTAAACTAAGTTATCGTAAAGGGATTTGACT at -45:+17, Honda K, et al. (1993): PE
  - ffh, signal recognition particle-like (SRP) GTPase
Operon nrdIEF-ymaB
  - ymaA: site CGAATCTATATATTGTGTTTTTGCTAGAGGGTAGTATACTATATATAGTGTTAGT at -46:+9, Hartig E, et al. (2006): PE
  - nrdE, ribonucleoside-diphosphate reductase (major subunit)
  - nrdF, ribonucleoside-diphosphate reductase (minor subunit)
  - ymaB, putative cofactor involved in deoxyribonucleotide synthesis
- yocH: site TTTTTGTTATTGATTTGACATTTACGTGTGTTACGATATCACCTGTTAG at -44:+5, Howell A, et al. (2003): PE
Operon ypuE-ribDEAHT
  - ypuE: site TATTTCATTGCGTACTTTAAAAAGGATCGCTATAATAACCAATAAGGACAAA at -43:+9, Mironov VN, et al. (1994): NB S1; Perkins JB, et al. (1999): RG NB
  - ribD, fused diaminohydroxyphosphoribosylaminopyrimidine deaminase; 5-amino-6-(5-phosphoribosylamino) uracil reductase
  - ribE, riboflavin synthase (alpha subunit)
  - ribA
  - ribH, 6,7-dimethyl-8-ribityllumazine synthase, beta subunit
  - ribT
Operon txpA
  - yqdB: site TCATACTTTTTGAATGTGCTTTCCATATAATTCATGTATAATAGATTCTTGAAGCTACCTT at -50:+11, Silvaggi JM, et al. (2005): PE NB
Operon yqxD-dnaG-sigA
  - yqxD, hypothetical protein: site AACAATAGCATCTTTGTGAAGTTTGTATTATAATAAAAAATTGTGAT at -42:+5, Wang LF, et al. (1987): S1; site TGGCTGTGCCAAAAGGGAATAATGAAAAACAATAGCATCTTTGTGA at -42:+4, Wang LF, et al. (1987): S1; site TAATTTTAGGTTTAAGGATCGTGTGATACGAATAAACTATTATGGGT at -43:+4, Qi FX, et al. (1991): PE DB
Operon lcfA-ysiAB-etfBA
  - ysiA: site GAATAAACTTGACAAACCTGAAAATCCTTCTTATCATGAAATTATGAATGAATAGTCATTCATTTCT at -43:+24, Matsuoka H, et al. (2006): PE NB
- ytkD: site AAAGGCTTCCGAAGAAACGTAACTGTGGTATGATGTATGGAAGAT at -40:+5, Ramirez MI, et al. (2004): PE NB RT-PCR
Operon ytrABCDEF
  - ytrA, transcriptional regulator (GntR family, cell wall antibiotics): site AAAGGATTGACTTTGTGAGTCAAAGTATTTATTGTATTAAGTGTACT at -41:+6, Yoshida KI, et al. (2000): NB PE
Operon yusMLKJ
  - yusL: site CTATTGAAGTCGAACCGGAAATCTTTTAAGATGAAAGAAGAAACGGGTTTCATTTTTTTTAGTCAAAAAATGAATGACTATTCATTCAATGTT at -38:+55, Matsuoka H, et al. (2006): PE NB
- yuxH: site TTTTCATGTTTAGACAATTTTCGTCAAATTATTTGATATACTTAGGGGTGAAAGCCGCGCGTATTG at -49:+17, Weinrauch Y, et al. (1989): PE
Operon eps
  - yveK: site TTTTGCAATTTTTAAATAATAACGTTTTCTTTTATAATCCAATCATTAAC at -44:+6, Kearns DB, et al. (2005): PE
Operon yvgRQ
  - yvgR: site TATATTTTACTTAAGCCTAGTATTCCGGTAAAGTTCAATTAGATG at -40:+5, Guillouard I, et al. (2002): PE
  - yvgQ
Operon ywbI-thiME
  - ywbI: site TACTTATTGTACATAAGGTCTCTCTATAGGTAAAATATATATTAAGAAT at -40:+9, Zhang Y, et al. (1997): PE NB
  - thiM, 5-(2-hydroxyethyl)-4-methylthiazole kinase
  - thiE, thiamine-phosphate pyrophosphorylase (thiamine phosphate synthase)
- ywcJ: site TAATTGTGAAATACTTCACAATATCGTGCTATACTATGCTCAATCATGAA at -41:+9, Cruz Ramos H, et al. (1995): PE; Reents H, et al. (2006): PE
- ywfK: site CCTTCTTTACCAAGACGGATGATATGAGTACAATAAAGAAAAC at -39:+4, Guillouard I, et al. (2002): PE
- pyrG, CTP synthetase: site AAAACGATCTTGACTTTCATAGTCGAACTATGTAGTATGTATTTTGGGCTCTT at -45:+8, Meng Q, et al. (2004): PE
Operon yqxM-sipW-tasA
  - yqxM: site GGTGTTTTTAAATCTATAAATCGTTGATTATACTCTATTTGTGAAG at -42:+4, Chu F, et al. (2006): PE
- ezrA, negative regulator of FtsZ ring formation: site GCACAAAAAGTTTTTGATTTCTGGTCAAAAAATGTTTGTTACATGGTATCATAATAACAATGAAAACGACAGTTTTTC at -58:+20, Chung KM, et al. (2004): PE RG; site AAAATGTTTGTTACATGGTATCATAATAACAATGAAAACGACAGTTTTTCTCAATACATATCCTGAAATCTTTCT at -55:+20, Chung KM, et al. (2004): PE RG
Operon yxaAB
  - yxaA: site GCATGGTATGTATTTCCAGATCAATTATGGTACATTGGAGATCAATAGGTT at -43:+8, Nagorska K, et al. (2008): 5' RACE
  - yxaB, putative exopolysaccharide pyruvyl transferase (biofilm formation)
Operon yxeKLMNOPQ
  - yxeK, putative monooxygenase: site AGAAAAAATTAATCTTAACTCATTGACAAACGTCCAAGACAAAGGTACATTTTGATTTATTCATATT at -58:+9, Auger S (2003): Thesis: PE; Even S, et al. (2006): PE
Operon yrrT-mtn-yrhABC
  - yrrT, putative AdoMet-dependent methyltransferase: site ATAAAATACACAAAGTGTTTTAGTACCTGCTTTTCAGAATATGTGGTATTATAGGAACTGTTCCATCAT at -59:+10, Auger S (2003): Thesis: PE; Even S, et al. (2006): PE
  - mtn
  - yrhA
  - yrhB
  - yrhC, hypothetical protein
- yhcL: site GTTAAAATAATTCGCACTTGACCCATCGGAATTAGTGTAATATAGTAAATGAGAAAATTTGAAGGG at -53:+13, Auger S (2003): Thesis: PE; Even S, et al. (2006): PE
Operon ssuBACD-ygaN
  - ssuB, aliphatic sulfonate ABC transporter (ATP-binding protein): site ATTTAAAAAAGAGTTGACATATCGGAATAATTTGAATTAACATGTTATTCAAACAAAAAAAC at -47:+15, Van der Ploeg JR, et al. (2001): PE
  - ssuA, aliphatic sulfonate ABC transporter (binding lipoprotein)
  - ssuC, aliphatic sulfonate ABC transporter (permease)
  - ssuD, FMNH2-dependent aliphatic sulfonate monooxygenase
  - ygaN, putative sulfur-related oxidoreductase
Operon cymR-yrvO-trmU
  - cymR, transcriptional regulator of cysteine biosynthesis: site CCTTCTGCCTCAATGAAAATTCGCTGAAGGTATGTTATAATAACAGTTGGTCTATAAGA at -49:+10, Choi SY, et al. (2006): PE
  - yrvO
  - trmU
Operon yjbCD
  - yjbD: site TTTTCTTAGGATACTGTTCACACTTACTTTTTTATAGTATAATACCTGTAAAGATTCCT at -49:+10, Leelakriangsak M, et al. (2007): PE
Operon ntdABC-glcP
  - ntdA, biosynthesis of neotrehalosadiamine (3,3'-diamino-3,3'-dideoxy-alpha,beta-trehalose);3-oxo-glucose-6-phosphate:glutamate aminotransferase; kanosamine aminotransferase (recent HGT island): site CTTAAAAAAGTTGTTGACATGTTACCGATTTCAGAAACTAGGATAAATTTGTAATAAATT at -50:+10, Inaoka T, et al. (2004): PE
  - ntdB, biosynthesis of neotrehalosadiamine (3,3'-diamino-3,3'-dideoxy-alpha,beta-trehalose);kanosamine-6-phosphate phosphatase (recent HGT island)
  - ntdC, biosynthesis of neotrehalosadiamine (3,3'-diamino-3,3'-dideoxy-alpha,beta-trehalose), glucose-6-P 3-dehydrogenase; kanosamine biosynthesis (recent HGT island)
  - glcP, glucose/mannose:H+ symporter (recent HGT island)
Operon yvqIHGFEC
  - yvqI: site AATCAATCTCTGATTCGTTTTGCATATCTTCCAACTTGTATAAGATGAAGACAAGGAAAA at -50:+10, Mascher T, et al. (2004): PE
  - yvqH
  - yvqG
  - yvqF
  - yvqE
  - yvqC
Operon yhcYZ-yhdA
  - yhcY, two-component sensor histidine kinase [YhcZ]: site CATCCTACAAGTGAAGCAATGAAATACAAAAAACTGGTATAATCTTAAATACAAGATCAA at -50:+10, Jordan S, et al. (2006): PE
  - yhcZ, two-component response regulator [YhcY]
  - yhdA
Operon liaGFSR
  - liaG, sensor of antibiotic stress on the cell wall: site CTTCCCTTCCGCACGTATCAATTCGCAAGCTTTTCCTTTATAATAGAATGAATGAGAAGG at -50:+10, Jordan S, et al. (2006): Data not shown
  - liaF, membrane component associated to the LiaRS two-component system
  - liaS, two-component sensor histidine kinase [LiaR(YvqC)] sensing cell wall stress
  - liaR, two-component response regulator [YvqE] responding to cell wall stress
Operon yydFGHIJ
  - yydF: site TTTAGGTACAATATATTGACATGTATTGAATGATATAGAATAATTGGTTTATATTAGAAA at -50:+10, Butcher BG, et al. (2007): 5' RACE PCR
- yvaB: site ATTCGAGATGTTTTACTTGAAAGTAAATTTCTTTGTCTCTATAATAAAGTCTAAGAGAGA at -50:+10, Towe S, et al. (2007): PE
Operon mhqED
  - yodE, putative thiol-dependent lyase/dioxygenase: site TCAAAACACATGGTTTGCATCCTTTTCAATAAAGGTTTAAAATAATAAATATCTTGAAAT at -50:+10, Towe S, et al. (2007): PE
  - yodD, putative hydrolase
- mhqA, hydroquinone-specific extradiol dioxygenase: site GGTGAAGCTGATATGTTGACTTTCTCATGCGAATAAAATACTTTGTTATTAGAACAATAA at -50:+10, Towe S, et al. (2007): PE
Operon mhqNOP
  - ydfN, putative oxidoreductase: site AATTTTCAAAAACCTATTGACATGAGAAGATCTGTATTTTACTATTATCTCATATTCAAG at -50:+10, Towe S, et al. (2007): PE
- lytE, cell wall dl-endopeptidase; phosphatase-associated protein (major autolysin): site ACATGAAGTCAAGACTATTTCTGATGGGAATCTATCCTTATAATAGAAATCAATAAGATT at 50:+10, Ishikawa S, et al. (1998): PE
Operon narK-fnr
  - fnr, transcriptional regulator of anaerobic metabolism (FNR/CAP family): site TTAGTTTTTTCTCGATGGGTACAAATCAATTCACGTTACAATAAACACACAACGTGACTTTCTTCG at -48:+18, Cruz Ramos H, et al. (1995): PE
  - narK, nitrite extrusion permease: site ACGTGTGATGTAATTCACAATCCTGTTTGGCTAGTTTTTGTATGATAAGACTGATTATTG at -52:+8, Cruz Ramos H, et al. (1995): PE
- hmp: site GATTCATTTTAGATATATCTTTTATTCGTAAGATCATGTATTTTAAAGATATATTTTAAAT at -50:+11, LaCelle M, et al. (1996): PE DP RG; Nakano MM, et al. (2006): PE
- phoD, secreted phosphodiesterase (endo-hydrolysis at non-specific sites throughout the cell wall teichoic acid polymer): site CACTTCTTCACAGTCGTTTAACAATGATTTCCTATAATGGAGACGATCAA at -44:+6, Eder S, et al. (1999): PE
Operon rnc-smc-ftsY
  - rnc, ribonuclease III: Kakeshita H, et al. (2000): NB
- sipS, type I signal peptidase: site ACCAAGCTGAGAAACGAACCCAATTAGTATGTAATCAAAATTAAGTAAA at -40:+9, Bolhuis A, et al. (1996): PE NB RG
Operon spoIIIJ-jag
  - spoIIIJ: site GAAAAAGACACCATTTAAAACTGAAAGATGCTAAAATACATACAAGTATGCT at -44:+8, Errington J, et al. (1992): PE RG
  - jag, SpoIIIJ-associated RNA/ssDNA-binding protein
Operon tuaABCDEFGH
  - tuaA: site ATACCATTTACATCCAATTAACATCCGTCTGCTAAACTGACTGGCATAGG at -44:+6, Soldo B, et al. (1999): PE
Operon ywkAB
  - ywkA: site GTAATTTTCTTCTCTTGAATTTTGATTTTGACAGGCATACAATAGCTTACGTAATGTAAA at -49:+11, Doan T, et al. (2003): PE
  - ywkB, putative metabolite transporter
Operon mtnU
  - ykrU: site CCTTCTAAAAAAATCTTGAAATGATAGTCCATCATCATATATGGTTAAATGAAAAAAGTAAAGAAAAATT at -55:+15, Sekowska A & Danchin A (2002): PE
Operon mtnV
  - ykrV: site CAAATTTTTCTTTACTTTTTTCATTTAACCATATATGATGATGGACTATCATTTCAAGATTTTTTTAGAA at -47:+23, Sekowska A & Danchin A (2002): PE
Operon mtnKA
  - ykrT: site TTAAAAAATATATTGACAACTAACTAAATTACCTGTTACCATGTTCATCAACTGATAAATTAGAATTGT at -49:+20, Sekowska A & Danchin A (2002): PE
  - ykrS
Operon mtnWXBD
  - ykrW: site TACCCAAAAAAGCATTGACAAGACCTTATAACGATGGGATAATTCAAAATAATTTATAAAATCTATATTTTCTTAT at -50:+26, Sekowska A & Danchin A (2002): PE; site GACAAGACCTTATAACGATGGGATAATTCAAAATAATTTATAAAATCTATATTTTCTTATCAAG at -53:+11, Sekowska A & Danchin A (2002): PE
  - ykrX
  - ykrY
  - ykrZ
Operon ytmIJKLMNO-ytnIJ-ribR-ytnLM
  - ytmI: site AAGGTTTACTTTTTTTGATTAGTCAAAGATCAGAGTATGCTTTATAGTATAAACAATAAAAGCTTAGTAAACAAA at -54:+21, Burguiere P, et al. (2005): PE; Erwin KN, et al. (2005): PE; Solovieva IM, et al. (2004): NB
- ytlI: site AAATATATAATTCCTATTTGTTTACTAAGCTTTTATTGTTTATACTATAAAGCATACTCTGATCTTTGACTAAT at -54:+20, Burguiere P, et al. (2005): PE; site AAATATATAATTCCTATTTGTTTACTAAGCTTTTATTGTTTATACTATAAAGCATACTCTGATCTTTGACTAAT at -51:+23, Erwin KN, et al. (2005): PE
Operon speE-speB
  - speE, spermidine synthase; polyamine metabolism: site CAGAACAGGACGCATCTTTACTTTTTCCCCGCCATCCTCTATACTTTTTCCTTAGGTGAAAATGA at -53:+12, Sekowska A, et al. (1998): PE
  - speB, agmatinase
Operon yflG-yflH
  - yflG: site TTTTCCCAGGTCCGTGTGTTTCCTATTTTTAAGACAGTTGTGGTAAGCTTAATCTAGATTATTTAAAAAGAAAGCGGGAATGACAG at -55:+31, You C, et al. (2005): PE
  - yflH, putative enzyme
- ydfJ, putative proton metabolite efflux transporter: site CATGCCCGAATGTACGTTTTTTTCATTTCATTGTCAACTACAATGAGAAAGAATGTGATCAAGC at -50:+14, Serizawa M, et al. (2005): PE
Operon bceAB
  - bceA, bacitracin ABC efflux transporter (ATP-binding protein): site TTTTGTTCGCCGTATCGAAGGAAAAGCCCGGCATTCCTTTTTATAATGAGATTATCCAATAT at -52:+10, Ohki R, et al. (2003): PE
  - bceB, ABC transporter (permease)
Operon gmuBACDREFG
  - gmuB, oligo-alpha-mannoside phosphotransferase system enzyme IIB: site TATTTTATAAAAGTATAGACATTTAAAATTAAATGACTATAATAATCAATGTAAGCGTTT at -50:+10, Sadaie Y, et al. (2008): PE
- yrkO, putative integral inner membrane protein: site ATGATGACTCTTCATAAATTGTTAAGATTCGGTCTTTATATTTATCCATTGTAAGGCTCA at -50:+10, Ogura M, et al. (2008): PE
Operon yrkPQR
  - yrkP, two-component response regulator [YrkQ]: site TTAAGATTTACGTAGTATCTTATAACGTACTTATTACTATGAACGATATATAGTAAGGAC at -50:+10, Ogura M, et al. (2008): PE
  - yrkQ, two-component sensor histidine kinase [YrkP]
  - yrkR
Operon yclHI
  - yclI, putative transporter: site AGAAATAGATTGTTCATATTTTTTTCATACCTTTGGACTACTATTAATTTATCAGCAAGG at -50:+10, Ogura M, et al. (2010): PE
Operon ykcBC
  - ykcB, putative membrane glycosyl transferase: site TATTAATAGTTTATTCATATTTGCTTGTTACACTATTTCAAAGTTAGACAAAAAGGAGTG at -50:+10, Ogura M, et al. (2010): PE
  - ykcC, putative glycosyltransferase
Operon yngABC
  - yngA, putative conserved membrane protein possibly involved in arabinogalactan metabolism: site GTTCATATTTTATTAATTGTTTATTCAACACTGTCCGCTATAGTAATCCATATCAACAAA at -50:+10, Ogura M, et al. (2010): PE
  - yngB, putative UTP-glucose-1-phosphate uridylyltransferase
  - yngC, putative integral inner membrane protein, phosphatase or phosphate isomerase
Operon ywsC-ywtABC
  - ywsC: site GTTACATAATGCCGATTGAGAATTCATAGTGATTCTATATACTGATGAATGAATTTACAA at -50:+10, Ohsawa T, et al. (2009): PE
Operon thyB-dfrA-ypkP
  - thyB, thymidylate synthase B: site ATAAAAAAATCATTTCTGGGTTCAGAAATGATTTTTTATTGTGTTACACTACTAGAAGACTACTTTT at -55:+10, Eckart RA, et al. (2009): ND
  - dfrA, dihydrofolate reductase
  - ypkP, putative 1-acyl-sn-glycerol-3-phosphate acyltransferase
Operon ywfBCDEFG
  - ywfB: site ATCAATATTTTCAAAAAACATTGACAGTTCAATTTCCACTGGATAAAATTTACTTAAAATTTT at -53:+10, Inaoka T, et al. (2009): PE, GS
- yhdG: site TTCTAACAATTTTGTTTTCATTTTTGCAATTTTATATATAATATTGAGTAGGAGAAAGGA at -50:+10, Belitsky BR, et al. (2011): PE
- hpr: site TATTAAAAAATTCTTACATTTTCATCTTTATTAATCTTTATTTTATTGGCATAATAGAGA at -50:+10, Abe, S et al. (2009): PE
- yvcE: site GTAATAAAATTTATCGCTAATTTGTCGAAACTTGATGGTATAATGATTCTCGTACATAAG at -50:+10, Bisicchia P, et al. (2007): PE
- ydjM: site GTAAGGATATTGAAATAAAAAATAGCTGGTTGATCGTGTATAATCTTCCTAGATGTTAAC at -50:+10, Bisicchia P, et al. (2007): PE
- yoeB: site TTTATGCAAAAGTATTGTAATCTATCCGTAATTATTGTAACATTTGTAACATAAGAGAAA at -50:+10, Bisicchia P, et al. (2007): PE
- yjeA: site TCCTTAAAAAGGATTGACATGAACTTCTAAATCTCATAGTATTACAAATGTGAAATAAAT at -50:+10, Bisicchia P, et al. (2007): PE
- ycdA, lipoprotein involved in swarming behaviour: site TAGGATGATGAACCTATTCAATATAAAAGCTAATAATCTTAAAATTAATTCCGTTGTAAC at -50:+10, Irnov I, et al. (2010): ND; Ogura M, et al. (2012): ND
- bpr, bacillopeptidase F: site GAATGACATGAAACGACAATATCTGTAATTCAGATTGTCTACAGTTAATATACAGCGATG at -50:+10, Tsukahara K, et al (2008): PE
Operon natAB
  - natA, Na+ ABC efflux transporter (ATP-binding protein): site TCGCGACAACTTTATCCAACTAATCCAGCTTTTCGTATATAGTCATTACTAGAAATAAAG at -50:+10, Ogura M, et al (2007): PE
  - natB, Na+ ABC efflux transporter (permease)
Operon yfiDE
  - yfiD: site TGTAACAAAATTACTTGACGTAAACAAGTTATGTATATATACTAGCTTACATTAAGTAAG at -50:+10, Chi BK, et al (2010): PE
  - yfiE
- yetM: site TTGGCTTGGAGATGATTGACAGCTTTTCTTGGGACATAGTAAGGTAATATAGTTAGGCGC at -50:+10, Hirooka K, et al. (2009): PE
- yetL: site TCATCTCCAAGCCAAGTTGCGTTATGGTTTTCCCTCCTTTATAATCGTGTCACAACGAAT at -50:+10, Hirooka K, et al. (2009): PE
- yraB: site ACTTGTTTTGAGCTTGACTTAAAGTTAACTTTAAGTGTTACCTTCACAACATACAGGATA at -50:+10, Nguyen TT, et al. (2009): 5' RACE
- yraC: site TATATTCGGGACTTGCCTTAAAGCACACTTTAAACTCTATACTTCTCCATGCACTAAAAA at -50:+10, Nguyen TT, et al. (2009): 5' RACE
Operon yra
  - adhA, putative aldehyde dehydrogenase; carbonyl stress response: site TTTTAAAAAACCCTTGCCTTAAAGCAGACTTTAAGGTTTATCGTTATGTTGAAGACACCA at -50:+10, Nguyen TT, et al. (2009): 5' RACE
  - yraA
